EC 2.4.3.2: beta-D-galactosyl-(1->3)-N-acetyl-beta-D-galactosaminide alpha-2,3-sialyltransferase

Other names: monosialoganglioside sialyltransferase
Class: Transferases (EC 2.-.-.-) > Glycosyltransferases (EC 2.4.-.-) > Sialyltransferases (EC 2.4.3.-)
Reaction catalysed:
- a beta-D-galactosyl-(1->3)-N-acetyl-beta-D-galactosaminyl derivative + CMP-N-acetyl-beta-neuraminate = an N-acetyl-alpha-neuraminyl-(2->3)-beta-D-galactosyl-(1->3)-N-acetyl-beta-D-galactosaminyl derivative + CMP + H(+)
Rhea reactions: a ganglioside GM1 (d18:1(4E)) + CMP-N-acetyl-beta-neuraminate = a ganglioside GD1a (d18:1(4E)) + CMP + H(+) (RHEA:18021); a beta-D-galactosyl-(1->3)-N-acetyl-beta-D-galactosaminyl derivative + CMP-N-acetyl-beta-neuraminate = an N-acetyl-alpha-neuraminyl-(2->3)-beta-D-galactosyl-(1->3)-N-acetyl-beta-D-galactosaminyl derivative + CMP + H(+) (RHEA:52380)
Comments:
- The enzyme recognizes the sequence beta-D-galactosyl-(1->3)-N-acetyl-D-galactosaminyl (known as type 1 histo-blood group precursor disaccharide) in non-reducing termini of glycan moieties in glycoproteins and glycolipids.
- When acting on gangloside GM1a, it forms gangloside GD1a.
- Formerly EC 2.4.99.2.
Pathways recorded on its proteins:
- Protein modification; protein glycosylation (12)
- Glycolipid biosynthesis (11)

Swiss-Prot proteins (12 in 5 organisms):
- Homo sapiens (Human): ST3GAL1 (Q11201), ST3GAL2 (Q16842), ST3GAL4 (Q11206)
- Mus musculus (Mouse): St3gal1 (P54751), St3gal2 (Q11204), St3gal4 (Q91Y74)
- Pan troglodytes (Chimpanzee): ST3GAL1 (Q6KB59), ST3GAL2 (Q6KB58), ST3GAL4 (P61130)
- Rattus norvegicus (Rat): St3gal2 (Q11205), St3gal4 (P61131)
- Sus scrofa (Pig): ST3GAL1 (Q02745)
